Dietary restriction on lipid profile changes and healthspan
Dietary Restriction and Lipid Metabolism: Unveiling Pathways to Extended Healthspan. Hye-Yeon Lee, et al. Nutrients. 2024 Dec;16(24). PMC11678862, F2

Effects of dietary restriction on lipid profile changes and healthspan. This figure summarizes the molecular mechanisms by which DR improves lipid profile and enhances the healthspan. DR impacts multiple pathways, including sirtuins, mTORC1, and the insulin/IGF-1 signaling pathway, which regulate lipid metabolism in the liver, adipose tissue, and skeletal muscle. DR also promotes a healthy gut barrier and modulates commensal microbiota, enhancing short-chain fatty acid (SCFA) production and immune homeostasis. Through increased β-oxidation, reduced lipogenesis, and enhanced oxidative stress resistance, DR maintains lipid homeostasis, reduces oxidative damage, and improves membrane fluidity. These coordinated effects result in balanced lipid metabolism, improved health outcomes, and anti-aging benefits

Candidate Homo sapiens genes, from OCR of the figure and alias matching: IGF1, PPARA, FOXO1
